NNF1 (SGD:S000003873)
Organism: Saccharomyces cerevisiae S288C
Type: Gene Ontology causal activity model

Annotated activities:
- NNF1 has no recorded molecular function [GO_REF:0000015]
- NNF1 acts in chromosome segregation [PMID 12455957]
Other statements:
- NNF1 (located in kinetochore) [PMID 14657030]
- NNF1 (part of MIS12/MIND type complex) [PMID 14633972]